Regulator: Histone H2A
Type: protein family
Organism: Homo sapiens
Identifier: SIGNOR-PF70
Members: H2AC4, H2AZ1, H2AC11, H2AB1, H2AB2, H2AX, H2AC7, H2AC20, H2AC18, H2AZ2, H2AW, H2AC21, H2AC6, H2AC12, H2AC1, H2AC14, H2AJ

Targets:
Histone H2A (protein family) is a component of Nucleosome (complex). PMID 21812398
Histone H2A (protein family) is a component of Nucleosome_H3.1 variant (complex). PMID 21812398